AMP biosynthesis via de novo pathway in Geobacillus sp. (strain WCH70)

Class: Purine metabolism

Sub-pathway: AMP from IMP
Step 1 of 2: Adenylosuccinate synthetase, gene purA (GWCH70_3410), UniProt C5D9W9, EC 6.3.4.4
  IMP + L-aspartate + GTP = N(6)-(1,2-dicarboxyethyl)-AMP + GDP + phosphate + 2 H(+) [RHEA:15753]
  Cofactors: Mg(2+)
  Location: Cytoplasm
  Function: Plays an important role in the de novo pathway of purine nucleotide biosynthesis. Catalyzes the first committed step in the biosynthesis of AMP from IMP.
  Evidence for the pathway: by sequence model
